Type: phenotype
Organism: Homo sapiens

Curated causal relations that act on it:
- Axonemal_Dynein (protein family: DNAL4, DNAH14, DNAL1, AXDND1, DNAI4, DNAI7, DNAH12, DNAH10, DNAI3, DNAH3, DNAH5, DNAH7, DNAH11, DNAH8, DNAH6, DNAI2, DNAH9, DNAH2, DNAH1, DNAH17, DNAI1) up-regulates [this phenotype] (indirect).
  Evidence (PMID 16440056): Dyneins are large multi-subunit protein complexes that undertake a wide range of roles within the cell. They are adenosine triphosphate (ATP)–driven, microtubule minus-end-directed molecular motors that can be divided, based on function, into two classes: axonemal and cytoplasmic dyneins
- Cytoplasmic_Dynein (protein family: DYNC1I1, DYNLL1, DYNC1I2, DYNC1H1, DYNC2H1, DYNLRB2, DYNLL2, DYNLRB1, DYNC1LI1) up-regulates [this phenotype] (indirect).
  Evidence (PMID 16440056): Dyneins are large multi-subunit protein complexes that undertake a wide range of roles within the cell. They are adenosine triphosphate (ATP)–driven, microtubule minus-end-directed molecular motors that can be divided, based on function, into two classes: axonemal and cytoplasmic dyneins
- Nexin-dynein regulatory complex (complex: DRC1, DRC3, GAS8, IQCD, CCDC65, EFCAB2, IQCA1, TCTE1, DRC7, FBXL13, IQCG) up-regulates [this phenotype] (indirect).
  Evidence (PMID 37258679; Homo sapiens): The nexin–dynein regulatory complex (N-DRC) is a conserved structural protein complex present in the axonemes of cilia/flagella, from algae to humans. Moreover, it is composed of at least 11 components (DRC1–11) and is critical for ciliary/flagellar motility, functioning by linking the outer adjacent duplex microtubules

Regulated entity: Microtubule-based_movement
Identifier: SIGNOR-PH170